hsa-miR-513c-3p
Homo sapiens, miRTarBase

Content: experimentally tested microRNA to target interactions; genes are those of the organism named

Weak evidence from HITS-CLIP, PMID 19536157 (7):
TRDN WDR33 PDLIM5 DYRK4 CLPB SRSF12 DCC

Weak evidence from HITS-CLIP, PMID 21572407 (1):
- ZBTB7A (zinc finger and BTB domain containing 7A)

Weak evidence from HITS-CLIP, PMID 23313552 (6):
- LMNB1 (lamin B1)
- MCFD2 (multiple coagulation factor deficiency 2, ER cargo receptor complex subunit)
- MYO1B (myosin IB)
- NEGR1 (neuronal growth regulator 1)
- SNX4 (sorting nexin 4)
- ZNF451 (zinc finger protein 451)

Weak evidence from HITS-CLIP, PMID 23824327 (50):
ABHD10, ASCL1, ATXN7L1, C1orf56, C4orf36, CACNG6, CADM2, CCDC71L, CEP68, CREG2, FBH1, FYB1, GALC, HDAC4, HHIP, HOXD12, HS3ST5, IFNB1, ITIH5, KIF5A, MAP3K2, MRPS18C, NDUFS1, NEDD1, NGDN,
NXPE1, OTUD7B, PIP4P2, PRDM10, PTPRB, PUS3, QTMAN, RASAL2, RORB, SC5D, SNTG1, SPOP, SRPK2, STC2, TCF7L2, TFDP2, TMEM107, TNNC1, UBN2, VASP, VN1R1, ZMAT4, ZNF486, ZNF562, ZNF582

Weak evidence from HITS-CLIP, PMID 24906430 (2):
- REEP5 (receptor accessory protein 5)
- DYNC1LI1 (dynein cytoplasmic 1 light intermediate chain 1)

Weak evidence from HITS-CLIP, PMID 27418678 (6):
- MOSMO (modulator of smoothened)
- SETD5 (SET domain containing 5)
- SLC25A37 (solute carrier family 25 member 37)
- EIF2AK2 (eukaryotic translation initiation factor 2 alpha kinase 2)
- TNC (tenascin C)
- MCM8 (minichromosome maintenance 8 homologous recombination repair factor)

Weak evidence from PAR-CLIP, HITS-CLIP, PMID 21572407 (1):
- RC3H1 (ring finger and CCCH-type domains 1)

Weak evidence from PAR-CLIP, PMID 20371350 (21):
- ATP2B1 (ATPase plasma membrane Ca2+ transporting 1)
- ATP8B4 (ATPase phospholipid transporting 8B4 (putative))
- BACH1 (BTB domain and CNC homolog 1)
- CPEB3 (cytoplasmic polyadenylation element binding protein 3)
- DUSP3 (dual specificity phosphatase 3)
- EIF4A3 (eukaryotic translation initiation factor 4A3)
- FLVCR1 (FLVCR choline and heme transporter 1)
- FMN1 (formin 1)
- KRAS (KRas proto-oncogene, GTPase)
- LIMS1 (LIM zinc finger domain containing 1)
- MBNL1 (muscleblind like splicing regulator 1)
- NACA (nascent polypeptide associated complex subunit alpha)
- NACA2 (nascent polypeptide associated complex subunit alpha 2)
- NOM1 (nucleolar protein with MIF4G domain 1)
- SF1 (splicing factor 1)
- SIX1 (SIX homeobox 1)
- TASOR2 (transcription activation suppressor family member 2)
- TFDP1 (transcription factor Dp-1)
- ZNF207 (zinc finger protein 207)
- ZNF644 (zinc finger protein 644)
- ZRANB1 (zinc finger RANBP2-type containing 1)

Weak evidence from PAR-CLIP, PMID 21572407 (22):
FKBP1A, DCUN1D3, TWF1, ZFP30, ZNF598, CHIC1, HSPA13, ZCCHC9, MOB1A, ZNF529, ZNF264, TNFRSF21, BLTP3A, UTP14C, NAP1L1, RNF6, BTN3A3, CNOT6L, PEG10, PRKACB, KLHDC10, SAR1A

Weak evidence from PAR-CLIP, PMID 22012620 (19):
- JMJD1C (jumonji domain containing 1C)
- HDIP1 (HDAC and MIER1 interacting protein 1)
- VCF1 (VCP nuclear cofactor family member 1)
- MBOAT2 (membrane bound glycerophospholipid O-acyltransferase 2)
- FJX1 (four-jointed box kinase 1)
- PSD3 (pleckstrin and Sec7 domain containing 3)
- PLA2G4D (phospholipase A2 group IVD)
- USP46 (ubiquitin specific peptidase 46)
- ETNK1 (ethanolamine kinase 1)
- NUP37 (nucleoporin 37)
- TRIM4 (tripartite motif containing 4)
- C3orf52 (chromosome 3 open reading frame 52)
- IPO7 (importin 7)
- BTG1 (BTG anti-proliferation factor 1)
- ATP6V0E2 (ATPase H+ transporting V0 subunit e2)
- PIGA (phosphatidylinositol glycan anchor biosynthesis class A)
- ENPP6 (ectonucleotide pyrophosphatase/phosphodiesterase 6)
- TNPO1 (transportin 1)
- AFF4 (ALF transcription elongation factor 4)

Weak evidence from PAR-CLIP, PMID 22100165 (19):
AVPR1A, CHD8, EHD3, FIBIN, GOLGA8A, GOLGA8B, KCNAB1, LHFPL3, LOH12CR2, PLCG1, SGIP1, TP53INP1, TRPS1, XPR1, ZNF37A, ZNF555, ZNF654, ZNF704, ZNF75A

Weak evidence from PAR-CLIP, PMID 22291592 (1):
CREB1

Weak evidence from PAR-CLIP, PMID 23446348 (13):
- SLC8A1 (solute carrier family 8 member A1)
- ZXDA (zinc finger X-linked duplicated A)
- CD164 (CD164 molecule)
- GSK3B (glycogen synthase kinase 3 beta)
- FZD9 (frizzled class receptor 9)
- H3-3B (H3.3 histone B)
- TPPP (tubulin polymerization promoting protein)
- FTH1 (ferritin heavy chain 1)
- POU2F2 (POU class 2 homeobox 2)
- ZNF333 (zinc finger protein 333)
- NIPA1 (NIPA magnesium transporter 1)
- CDCA7 (cell division cycle associated 7)
- YWHAB (tyrosine 3-monooxygenase/tryptophan 5-monooxygenase activation protein beta)

Weak evidence from PAR-CLIP, PMID 23592263 (9):
SUMO1, GLUD1, KANSL1, DICER1, CDK6, RREB1, ALG9, NUFIP2, TMEM245

Weak evidence from PAR-CLIP, PMID 23708386 (1):
- EDN3 (endothelin 3)

Weak evidence from PAR-CLIP, PMID 24398324 (3):
CREBZF NHLRC3 YWHAZ

Weak evidence from PAR-CLIP, PMID 26701625 (1):
HOXC11

Weak evidence from PAR-CLIP, PMID 27292025 (3):
CCSER2 GTF3C4 MAP7
